Protein: YPF1
Species: Saccharomyces cerevisiae S288C
Database: Gene Ontology annotations (SGD)
Regulator gene: S000001583, aspartic endopeptidase

Targets (6):
- FTR1 (S000000947), high-affinity iron permease FTR1: target of aspartic endopeptidase activity, intramembrane cleaving, mutant phenotype, PMID 25454947
- ZRT1 (S000003224), high-affinity Zn(2+) transporter ZRT1: target of aspartic endopeptidase activity, intramembrane cleaving, mutant phenotype, PMID 25454947
- MMP1 (S000003984), S-methylmethionine permease MMP1: target of aspartic endopeptidase activity, intramembrane cleaving, mutant phenotype, PMID 25454947
- HXT2 (S000004613), hexose transporter HXT2: target of aspartic endopeptidase activity, intramembrane cleaving, mutant phenotype, PMID 25454947
- DIP5 (S000006186), dicarboxylic amino acid permease: target of aspartic endopeptidase activity, intramembrane cleaving, mutant phenotype, PMID 25454947
- CTR1 (S000006328), high-affinity Cu transporter CTR1: target of aspartic endopeptidase activity, intramembrane cleaving, mutant phenotype, PMID 25454947
